Class: enzyme

Members:
purine nucleoside phosphorylase: PNP (purine nucleoside phosphorylase)

Target family: Purine-nucleoside phosphorylase